Dimethylallyl diphosphate biosynthesis in Streptomyces avermitilis (strain ATCC 31267 / DSM 46492 / JCM 5070 / NBRC 14893 / NCIMB 12804 / NRRL 8165 / MA-4680)

Class: Isoprenoid biosynthesis

Sub-pathway: dimethylallyl diphosphate from (2E)-4-hydroxy-3-methylbutenyl diphosphate
Step 1 of 1: 4-hydroxy-3-methylbut-2-enyl diphosphate reductase, gene ispH (SAV_3210), UniProt Q82IE8, EC 1.17.7.4
  isopentenyl diphosphate + 2 oxidized [2Fe-2S]-[ferredoxin] + H2O = (2E)-4-hydroxy-3-methylbut-2-enyl diphosphate + 2 reduced [2Fe-2S]-[ferredoxin] + 2 H(+) [RHEA:24488]
  dimethylallyl diphosphate + 2 oxidized [2Fe-2S]-[ferredoxin] + H2O = (2E)-4-hydroxy-3-methylbut-2-enyl diphosphate + 2 reduced [2Fe-2S]-[ferredoxin] + 2 H(+) [RHEA:24825]
  Cofactors: [4Fe-4S] cluster
  Evidence for the pathway: by sequence model

Sub-pathway: dimethylallyl diphosphate from isopentenyl diphosphate
Step 1 of 1: Isopentenyl-diphosphate Delta-isomerase, gene idi (SAV_1663), UniProt Q82MJ7, EC 5.3.3.2
  isopentenyl diphosphate = dimethylallyl diphosphate [RHEA:23284]
  Cofactors: Mg(2+), Mn(2+)
  Location: Cytoplasm
  Evidence for the pathway: by sequence model
